EC 5.3.3.18: 2-(1,2-epoxy-1,2-dihydrophenyl)acetyl-CoA isomerase

Reaction catalysed:
- 2-(1,2-epoxy-1,2-dihydrophenyl)acetyl-CoA = 2-oxepin-2(3H)-ylideneacetyl-CoA
Other names: 1,2-epoxyphenylacetyl-CoA isomerase
Comments:
- The enzyme catalyzes the reversible isomerization of 2-(1,2-epoxy-1,2-dihydrophenyl)acetyl-CoA to the unusual unsaturated, oxygen-containing, seven-member heterocyclic enol ether 2-oxepin-2(3H)-ylideneacetyl-CoA, as part of an aerobic phenylacetate degradation pathway.
Class: Isomerases (EC 5.-.-.-) > Intramolecular oxidoreductases (EC 5.3.-.-) > Transposing C=C bonds (EC 5.3.3.-)
Rhea reactions: 2-(1,2-epoxy-1,2-dihydrophenyl)acetyl-CoA = 2-oxepin-2(3H)-ylideneacetyl-CoA (RHEA:31843)
Pathways recorded on its proteins:
- Aromatic compound metabolism; phenylacetate degradation (1)

Swiss-Prot proteins (1 in 1 organisms):
- Escherichia coli (strain K12): paaG (P77467)
